dihydrogeranylgeranyl-bacteriochlorophyll a (cpd25557) in ModelSEED biochemistry

formula C55H70MgN4O6, charge 0, mass 907.486; SMILES CC[C@H]1C2=Cc3c(C)c4c5[n]3[Mg]36<-[N]7=C(C=c8c(C)c(C(C)=O)c([n]83)=CC(=[N]->62)[C@@H]1C)[C@@H](C)[C@H](CCC(=O)OC/C=C(\C)CCC[C@H](C)CC/C=C(\C)CCC=C(C)C)C7=C5C(C(=O)OC)C4=O

Synonyms: dihydrogeranylgeranyl bacteriochlorophyll a; phyta-2,10,14-trienyl bacteriochlorophyllide a

MetaCyc CPD-9089

Formed in:
- NADPH + H+ + geranylgeranyl-bacteriochlorophyll a <=> NADP + dihydrogeranylgeranyl-bacteriochlorophyll a (rxn25152)
Consumed in:
- NADPH + H+ + dihydrogeranylgeranyl-bacteriochlorophyll a <=> NADP + tetrahydrogeranylgeranyl-bacteriochlorophyll a (rxn25153)